Pathway figure: Crosstalk between the genes (in blue) obtained from the systematic review of LR and their biological functions in the dopaminergic neurons
Paper: A systematic review and integrative approach to decode the common molecular link between levodopa response and Parkinson’s disease. Debleena Guin, et al. BMC Med Genomics. 2017;10:56. PMC5606117, Fig. 4
Text mining of the figure suggests these Homo sapiens genes: FYN, SRC, HTR2A, SNCA, UBC, COMT, SLC6A4, DDC, DRD2, CYP2D6, MTHFR, ABCC8

Caption: Crosstalk between the genes (in blue) obtained from the systematic review of LR and their biological functions in the dopaminergic neurons. Levodopa is metabolized by COMT and DDC. Dopamine in the pre-synaptic neuron is produced from and released into the synapse by exocytosis. The receptors in the post-synaptic neurons [DRD1, DRD2, DRD3, ADORA2, glutamate receptors (mGLUR1/S), NMDA, HTR2A] uptake dopamine and further downstream cellular signalling leads to altered gene expression. Signalling pathways like the Ras-GRF1 mediated signalling, Ca2+-calmodulin dependent pathway and adenylyl cyclase participate in dopaminergic response. The function of 6 common genes (in bold) found with overlapping roles in LR and PD risk are discussed in text
